MNXR170103: geranylgeranyl-diphosphate diphosphate-lyase (cyclizing, tsukubadiene-forming)

Reaction: diphosphate + tsukubadiene = (2E,6E,10E)-geranylgeranyl diphosphate
Mass and charge balanced.
Compounds:
- diphosphate (MNXM11; chebi:33019), HO7P2, charge -3, SMILES [H]OP(=O)([O-])OP(=O)([O-])[O-]
- tsukubadiene (MNXM745304; chebi:137528), C20H32, charge 0, SMILES C/C1=C/C[C@H]2C(C)(C)CC[C@]2(C)/C=C2\[C@@H](CC[C@@H]2C)C1
- (2E,6E,10E)-geranylgeranyl diphosphate (MNXM728266; chebi:58756), C20H33O7P2, charge -3, SMILES CC(C)=CCC/C(C)=C/CC/C(C)=C/CC/C(C)=C/COP(=O)([O-])OP(=O)([O-])[O-]
EC numbers: 4.2.3.159 (tsukubadiene synthase)

The same reaction in each source database:
- KEGG R11824 (geranylgeranyl-diphosphate diphosphate-lyase (cyclizing, tsukubadiene-forming)): Geranylgeranyl diphosphate <=> Tsukubadiene + Diphosphate
- MetaCyc RXN-18786: geranylgeranyl diphosphate => tsukubadiene + diphosphate
- Rhea 53624: (2E,6E,10E)-geranylgeranyl diphosphate = tsukubadiene + diphosphate
- ModelSEED rxn46561: Geranylgeranyl diphosphate = PPi + H+ + tsukubadiene
